Relations of Homo sapiens FAM47E in Comparative Toxicogenomics Database, through Pathway Commons

FAM47E is affected by 17beta-estradiol [PMID 23019147]; Aflatoxin B2 alpha [PMID 30157460]; benzo[a]pyrene [PMID 30157460, 32234424]; benzo[e]pyrene [PMID 30157460]; bisphenol A [PMID 31715268, 32156529]; cadmium atom [PMID 35301059]; leflunomide [PMID 28988120]; methapyrilene [PMID 30157460]; paracetamol [PMID 29067470]; picene [PMID 32251684]; silicon dioxide [PMID 25895662]; sunitinib [PMID 31533062]; valproic acid [PMID 29154799].